# hsa-miR-3648

Organism: Homo sapiens
Source: miRTarBase
Content: experimentally tested microRNA to target interactions; genes are those of the organism named

Repressed targets with strong evidence (2):
- FRAT1 (FRAT regulator of Wnt signaling pathway 1): Luciferase reporter assay, Western blotting, qRT-PCR (site GCGCGGACGUGCUGGGCGGCU); PMID 36153370
- FRAT2 (FRAT regulator of Wnt signaling pathway 2): Luciferase reporter assay, Western blotting, qRT-PCR (site CAGAGAAGUUACCAGCCGCGGCG); PMID 36153370

Weak evidence from CLASH, PMID 23622248 (1):
- POFUT4 (protein O-fucosyltransferase 4)

Weak evidence from HITS-CLIP, PMID 19536157 (3):
APC2, FKTN, LINC02897

Weak evidence from HITS-CLIP, PMID 23313552 (2):
- RCC2 (regulator of chromosome condensation 2)
- AGAP1 (ArfGAP with GTPase domain, ankyrin repeat and PH domain 1)

Weak evidence from PAR-CLIP, PMID 20371350 (1):
NFIX

Weak evidence from PAR-CLIP, PMID 23446348 (1):
CCND1

Weak evidence from PAR-CLIP, PMID 23592263 (6):
ANKRD53, C3orf36, CASZ1, KHSRP, MED16, YIPF2

Weak evidence from PAR-CLIP, PMID 26701625 (6):
FOXK1, LINC03040, CBX8, ZNF787, KDM6B, PTBP1
